Tyrosine catabolic pathway
Disease associated missense substitutions disrupt structural stability and catalytic function of 4-hydroxyphenylpyruvate dioxygenase. Chih-Wei Huang, et al. J Biol Chem. 2026 Jun;302(6). PMC13260116, F1

Tyrosine catabolic pathway. Diseases caused by defect enzymes in the pathway (shown as ┴), which could lead to the accumulation of metabolites or convert to an alternative reaction are highlighted as brown arrows
